enviPath rule Carbamate + Carbamyl > Amine + Amine + Carbonate: [#6:5]-[#7:1]([H])-[#6](-[#8-])=O>>[#6:5]-[#7:1]([H])([H])

[#6:5]-[#7:1]([H])-[#6](-[#8-])=O
[#6:5]-[#7:1]([H])([H])